YMR244W (SGD:S000004858)
Organism: Saccharomyces cerevisiae S288C
Type: Gene Ontology causal activity model

Annotated activities:
- ADG3 has no recorded biological process [no data found: GO_REF:0000015]
- ADG3 has no recorded molecular function [no data found: GO_REF:0000015]
Other statements:
- ADG3 (located in fungal-type vacuole) [high throughput direct assay: PMID 26928762]